Reaction: (4S)-HpDHA (MNXM1559889) = (4Z,7Z,10Z,13Z,16Z,19Z)-docosahexaenoate (MNXM7161) + O2 (MNXM735438)
Mass and charge balanced.

The same reaction in each source database:
- MetaCyc: (4Z,7Z,10Z,13Z,16Z,19Z)-docosahexaenoate + dioxygen => (4S)-HpDHA

Names: arachidonate 5-lipoxygenase
EC numbers: 1.13.11.34 (arachidonate 5-lipoxygenase)
Source identifiers: MetaCyc RXN-23501
MetaNetX MNXR200088
